Kinetic measurements of one enzymatic reaction
Mycobacterium tuberculosis: pantoate---beta-alanine ligase (EC 6.3.2.1), panC (P9WIL5). Source: Steady-State and Pre-Steady-State Kinetic Analysis of Mycobacterium tuberculosis Pantothenate Synthetase (PMID 11669627).
  forward direction; rate law Ping Pong Bi Bi; recombinant; pH 7.8, 25 °C; kcat/Km(5-Aminopentanoate) 0.42 M^-1 s^-1, kcat 0.03 ± 0.003 s^-1, concentration((R)-Pantoate) 0.005 M, Km(5-Aminopentanoate) 0.072 ± 0.017 M, concentration(ATP) 0.01 M

Reaction: ATP + 5-Aminopentanoate + (R)-Pantoate <-> Diphosphate + AMP + Pantoyl-5-aminovaleric acid (SABIO-RK)